Regulator: TTC21B (tetratricopeptide repeat domain 21B)
Species: Homo sapiens
Database: CollecTRI2
Regulator class: candidate transcription cofactor
Content: signed links from curated resources and from text mining of abstracts (ExTRI2); counts in brackets are statements of an increase or a decrease

Activated targets (2):
- POMC (proopiomelanocortin): ExTRI2 (2 up, 0 down); PMID 31877115, 27482817
- AKT1 (AKT serine/threonine kinase 1): ExTRI2; PMID 31914634

Repressed targets (1):
- SHH (sonic hedgehog signaling molecule): ExTRI2; PMID 19732765

Targets with no sign in the literature, given a positive sign by the database's default rules (2):
- AGRP (agouti related neuropeptide): ExTRI2; PMID 27482817
- IFT56 (intraflagellar transport 56): ExTRI2; PMID 36273201
